Death/Failure, Colony
Key event 563, AOP-Wiki

Level of organisation: Population
Component: process colony collapse (D056631), action increased
Upstream events: Weakened, Colony; impaired, Larval development; impaired, Hive thermoregulation; Decrease, Number of worker bees

Part of:
- Nicotinic acetylcholine receptor activation contributes to abnormal foraging and leads to colony death/failure 1 (AOP 77, as adverse outcome)
- Nicotinic acetylcholine receptor activation contributes to abnormal role change within the worker bee caste leading to colony death failure 1 (AOP 78, as adverse outcome)
- Nicotinic acetylcholine receptor activation contributes to impaired hive thermoregulation and leads to colony loss/failure (AOP 79, as adverse outcome)
- Nicotinic acetylcholine receptor activation contributes to accumulation of damaged mitochondrial DNA and leads to colony loss/failure (AOP 80, as adverse outcome)
- Increased metabolic stress contributes to abnormal foraging and leads to colony loss/failure (AOP 81, as adverse outcome)
- Abnormal role change in worker caste contributes to reduced brood care and leads to colony loss/failure (AOP 82, as adverse outcome)
- Suppression of immune system contributes to impaired development and leads to colony loss/failure (AOP 84, as adverse outcome)
- Suppression of immune system contributes to abnormal foraging and leads to colony loss/failure (AOP 85, as adverse outcome)
- Decrease Glucose oxidase activity contributes to reduction of antiseptic in food and leads to colony loss/failure (AOP 86, as adverse outcome)
- Nicotinic acetylcholine receptor activation contributes to abnormal foraging and leads to colony loss/failure (AOP 87, as adverse outcome)
- Nicotinic acetylcholine receptor activation contributes to abnormal foraging and leads to colony loss/failure via abnormal role change within caste (AOP 88, as adverse outcome)
- Nicotinic acetylcholine receptor activation followed by desensitization contributes to abnormal foraging and directly leads to colony loss/failure (AOP 89, as adverse outcome)
- Nicotinic acetylcholine receptor activation contributes to abnormal roll change within the worker bee caste leading to colony loss/failure 2 (AOP 90, as adverse outcome)
- Nicotinic acetylcholine receptor activation contributes to mitochondrial dysfunction and leads to colony loss/failure (AOP 178, as adverse outcome)
- Varroa mite infestation increases virus levels leading to colony loss/failure (AOP 179, as adverse outcome)
- Varroa mite infestation contributes to abnormal foraging leading to colony loss/failure (AOP 180, as adverse outcome)
- Weather event contributes to colony loss/failure (AOP 181, as adverse outcome)
- Weather event contributes abnormal foraging leading to colony loss/failure (AOP 182, as adverse outcome)
- Nosema infection increases energetic demands leading to colony loss/failure (AOP 183, as adverse outcome)
- Nosema infection causes abnormal role change that leads to colony loss/failure (AOP 184, as adverse outcome)
- Queen egg-laying decrease leads to colony loss/failure (AOP 185, as adverse outcome)

How it works:
Text from LaLone et al. (2017) Weight of evidence evaluation of a network of adverse outcome pathways linking activaiton of the nicotinic acetylcholine receptor in honey bees to colony death. Science of the Total Environment 584-585, 751-775:
"Colony death/failure is defined as demise of a functional colony. Dramatic losses in the number of managed honey bee colonies have been reported across the globe (Potts et al., 2010) and efforts have been undertaken to survey and identify trends in losses over time, particularly in the US and European Union. Most recent survey results collected in the US have shown that managed honey bee colony losses are significantly higher than those deemed acceptable by beekeepers (Seitz et al., 2015). From surveying commercial (>300 colonies), sideline (25–300 colonies), and small scale <25 colonies) beekeepers, average annual colony losses (both
summer and winter losses) per operation in the US during 2014–2015 were 49%, compared to 18.7% that has been identified by beekeepers as an acceptable loss rate (Seitz et al., 2015). Starvation, poor over-winter survival, and weak colonies, were among the most common perceived causes of loss reported by bee keepers (Seitz et al., 2015). Commercial beekeepers, managing thousands of colonies, self-reported colony collapse disorder and pesticides as third and fourth leading reasons for colony loss, respectively (Seitz et al., 2015)."

References:
LaLone, C.A., Villeneuve, D.L., Wu-Smart, J., Milsk, R.Y., Sappington, K., Garber, K.V., Housenger, J. and Ankley, G.T., 2017. Weight of evidence evaluation of a network of adverse outcome pathways linking activation of the nicotinic acetylcholine receptor in honey bees to colony death. STOTEN. 584-585, 751-775.
Potts, S.G., Biesmeijer, J.C., Kremen, C., Neumann, P., Schweiger, O., Kunin, W.E., 2010.
Global pollinator declines: trends, impacts and drivers. Trends Ecol. Evol. 25 (6),
345–353.
Seitz, N., Traynor, K.S., Steinhauer, N., Rennich, K., Wilson, M.E., Ellis, D., Rose, R., Tarpy,
D.R., Sagili, R.R., Caron, D.M., Delaplane, K.S., Rangel, J., Lee, K., Baylis, K., Wilkes, J.T.,
Skinner, J.A., Pettis, J.S., vanEngelsdorp, D., 2015. A national survey of managed
honey bee 2014–2015 annual colony losses in the USA. J. Apic. Res. 54 (4), 1–12.